Organism: Pseudomonas aeruginosa PAO1
Source: CollecTF

Repressed targets (4):
Operon PA5170 to PA5173
  - arcD (PA5170), arginine/ornithine antiporter: site TACTCAA at NC_002516.2:5820817-5820823, 2D PAGE, Beta-gal reporter assay, Northern blot, Site directed mutagenesis, PMID 18832311
  - arcA (PA5171), arginine deiminase
  - arcB (PA5172), ornithine carbamoyltransferase
  - arcC (PA5173), carbamate kinase

Regulon: NarL regulon
Regulator gene: Q9HXD3, transcriptional regulator NarL
